Toxaphene
Mus musculus, Comparative Toxicogenomics Database, MeSH D014112

Toxaphene results in increased expression of mRNA:
- Cyp1a1, Cyp1a2, Cyp2b10, Cyp3a11 (PMID 26187448)
- Cyp2b9 (PMID 28218408)

Interactions in context:
- NR1I3 gene mutant form inhibits the reaction [Toxaphene results in increased expression of CYP1A1 mRNA] (PMID 28218408)
- NR1I3 gene mutant form inhibits the reaction [Toxaphene results in increased expression of CYP1A2 mRNA] (PMID 28218408)
- NR1I3 gene mutant form inhibits the reaction [Toxaphene results in increased expression of CYP2B10 mRNA] (PMID 26187448, 28218408)
- NR1I3 gene mutant form inhibits the reaction [Toxaphene results in increased expression of CYP2B9 mRNA] (PMID 28218408)
- NR1I3 gene mutant form inhibits the reaction [Toxaphene results in increased expression of CYP3A11 mRNA] (PMID 26187448, 28218408)
- [NR1I2 gene mutant form affects the susceptibility to Toxaphene] which results in increased expression of MYC mRNA (PMID 28218408)
- NR1I3 gene affects the susceptibility to Toxaphene (PMID 26187448)

Effects on cell and tissue processes:
- Toxaphene results in increased membrane lipid catabolic process, in Liver (PMID 26187448)
- NR1I3 gene mutant form inhibits the reaction [Toxaphene results in increased oxidative demethylation], in Liver (PMID 28218408)
- NR1I3 gene mutant form inhibits the reaction [[Toxaphene results in increased oxidative demethylation] which results in increased oxidation of 7-benzyloxyquinoline], in Liver (PMID 28218408)
- Toxaphene results in increased oxidative demethylation, in Liver (PMID 28218408)
- [Toxaphene results in increased oxidative demethylation] which results in increased oxidation of 7-benzyloxyquinoline, in Liver (PMID 28218408)
- Toxaphene results in increased positive regulation of cell population proliferation, in Liver (PMID 26187448)
- NR1I3 gene mutant form inhibits the reaction [Toxaphene results in increased positive regulation of DNA biosynthetic process], in Liver (PMID 28218408)
- Toxaphene results in increased positive regulation of DNA biosynthetic process, in Liver (PMID 26187448, 28218408)
